Ortholog: F-box and leucine-rich repeat protein 1 (S-phase kinase-associated protein 2)
KEGG ortholog K03875
Symbol: SKP2, FBXL1

## Pathways
FoxO signaling pathway (map04068)
Cell cycle (map04110)
Ubiquitin mediated proteolysis (map04120)
mTOR signaling pathway (map04150)
Epstein-Barr virus infection (map05169)
Pathways in cancer (map05200)
Viral carcinogenesis (map05203)
Small cell lung cancer (map05222)

## Functional classification
KEGG Orthology (KO) > Brite Hierarchies > Protein families: genetic information processing > Ubiquitin system
Ubiquitin system > Ubiquitin ligases (E3) > Multi subunit type E3 > SCF complex > Target recognizing subunit (F-box)

## Genes in model organisms
Homo sapiens (human): SKP2
Mus musculus (house mouse): Skp2
Drosophila melanogaster (fruit fly): Skp2
Caenorhabditis elegans (nematode): skpt-1
Arabidopsis thaliana (thale cress): SKP2A, SKP2B
Rattus norvegicus (rat): Skp2
Danio rerio (zebrafish): skp2
Oryza sativa japonica (Japanese rice): 4324993, 4338850

## References
Nie L et al. Ubiquitination and degradation of Tal1/SCL are induced by notch signaling and depend on Skp2 and CHIP. J Biol Chem 283:684-92 (2008) doi:10.1074/jbc.M704981200
Wang W et al. Ubiquitination of p21Cip1/WAF1 by SCFSkp2: substrate requirement and ubiquitination site selection. Biochemistry 44:14553-64 (2005) doi:10.1021/bi051071j
Li X et al. The SCF(Skp2) ubiquitin ligase complex interacts with the human replication licensing factor Cdt1 and regulates Cdt1 degradation. J Biol Chem 278:30854-8 (2003) doi:10.1074/jbc.C300251200
Zhang H et al. p19Skp1 and p45Skp2 are essential elements of the cyclin A-CDK2 S phase kinase. Cell 82:915-25 (1995) PMID:7553852
